Compound: [alpha-D-Man-(1->3)-alpha-D-Man-(1->3)-alpha-D-Man-(1->2)-alpha-D-Man-(1->2)]n-alpha-D-Man-(1->3)-alpha-D-Man-(1->3)-alpha-D-Man-(1->3)-alpha-D-GlcNAc-diphospho-ditrans,octacis-undecaprenol
KEGG compound C22229

[Properties]
- Formula: C81H134NO26P2(C24H41O21)n

[Reactions]
- 2 GDP-mannose + [alpha-D-Man-(1->3)-alpha-D-Man-(1->3)-alpha-D-Man-(1->2)-alpha-D-Man-(1->2)]n-alpha-D-Man-(1->3)-alpha-D-Man-(1->3)-alpha-D-Man-(1->3)-alpha-D-GlcNAc-diphospho-ditrans,octacis-undecaprenol <=> 2 GDP + alpha-D-Man-(1->2)-alpha-D-Man-(1->2)-[alpha-D-Man-(1->3)-alpha-D-Man-(1->3)-alpha-D-Man-(1->2)-alpha-D-Man-(1->2)]n-alpha-D-Man-(1->3)-alpha-D-Man-(1->3)-alpha-D-Man-(1->3)-alpha-D-GlcNAc-diphospho-ditrans,octacis-undecaprenol (R12525, EC 2.4.1.371)
- 2 GDP-mannose + alpha-D-Man-(1->2)-alpha-D-Man-(1->2)-[alpha-D-Man-(1->3)-alpha-D-Man-(1->3)-alpha-D-Man-(1->2)-alpha-D-Man-(1->2)]n-alpha-D-Man-(1->3)-alpha-D-Man-(1->3)-alpha-D-Man-(1->3)-alpha-D-GlcNAc-diphospho-ditrans,octacis-undecaprenol <=> 2 GDP + [alpha-D-Man-(1->3)-alpha-D-Man-(1->3)-alpha-D-Man-(1->2)-alpha-D-Man-(1->2)]n-alpha-D-Man-(1->3)-alpha-D-Man-(1->3)-alpha-D-Man-(1->3)-alpha-D-GlcNAc-diphospho-ditrans,octacis-undecaprenol (R12526, EC 2.4.1.371)

[Classification]
- Lipids > PR  Prenol lipids > PR03 Polyprenols > PR0303 Bactoprenol diphosphates

[Cross-references]
- PubChem: 405226420
